Organism: Homo sapiens

Receptors in cell-cell communication lists:
- [this ligand] (Protocadherin gamma-A12): listed by CellChatDB v2, ConnectomeDB2025; PCDH signalling; cell-cell contact; inferred from the human pair; PMID 35253643, 32694982, 25171406

Ligand: PCDHGA12
Protein name: Protocadherin gamma-A12